zinc chromate (part 6 of 6)
Homo sapiens, Comparative Toxicogenomics Database, MeSH C023616

- [zinc chromate results in increased abundance of chromium hexavalent ion] which results in increased expression of SNHG7 mRNA (PMID 38479592)
- [zinc chromate results in increased abundance of chromium hexavalent ion] which results in decreased expression of SNORD138 mRNA (PMID 35101437)
- [zinc chromate results in increased abundance of chromium hexavalent ion] which results in increased expression of SOCS5 mRNA (PMID 38479592)
- [zinc chromate results in increased abundance of chromium hexavalent ion] which results in decreased expression of SOX5 mRNA (PMID 38479592)
- [zinc chromate results in increased abundance of chromium hexavalent ion] which results in decreased expression of SPAG5 mRNA (PMID 38479592)
- [zinc chromate results in increased abundance of chromium hexavalent ion] which results in decreased expression of SPOCD1 mRNA (PMID 38479592)
- [zinc chromate results in increased abundance of chromium hexavalent ion] which results in increased expression of SPRY1 mRNA (PMID 38479592)
- [zinc chromate results in increased abundance of chromium hexavalent ion] which results in increased expression of SPRY2 mRNA (PMID 38479592)
- [zinc chromate results in increased abundance of chromium hexavalent ion] which results in decreased expression of SRF mRNA (PMID 38479592)
- [zinc chromate results in increased abundance of chromium hexavalent ion] which results in increased expression of SRGN mRNA (PMID 38479592)
- [zinc chromate results in increased abundance of chromium hexavalent ion] which results in increased expression of SRP14 mRNA (PMID 38479592)
- [zinc chromate results in increased abundance of chromium hexavalent ion] which results in increased expression of SRSF11 mRNA (PMID 38479592)
- [zinc chromate results in increased abundance of chromium hexavalent ion] which results in increased expression of SRXN1 mRNA (PMID 38479592)
- [zinc chromate results in increased abundance of chromium hexavalent ion] which results in increased expression of STC1 mRNA (PMID 38479592)
- [zinc chromate results in increased abundance of chromium hexavalent ion] which results in decreased expression of STIL mRNA (PMID 38479592)
- [zinc chromate results in increased abundance of chromium hexavalent ion] which results in decreased expression of STK32B mRNA (PMID 38479592)
- [zinc chromate results in increased abundance of chromium hexavalent ion] which results in decreased expression of STMN1 mRNA (PMID 38479592)
- [zinc chromate results in increased abundance of chromium hexavalent ion] which results in increased expression of STOM mRNA (PMID 38479592)
- [zinc chromate results in increased abundance of chromium hexavalent ion] which results in decreased expression of SUV39H1 mRNA (PMID 38479592)
- [zinc chromate results in increased abundance of chromium hexavalent ion] which results in increased expression of SVEP1 mRNA (PMID 38479592)
- [zinc chromate results in increased abundance of chromium hexavalent ion] which results in increased expression of SYF2 mRNA (PMID 38479592)
- [zinc chromate results in increased abundance of chromium hexavalent ion] which results in decreased expression of SYNPO2 mRNA (PMID 38479592)
- [zinc chromate results in increased abundance of chromium hexavalent ion] which results in increased expression of SYPL1 mRNA (PMID 38479592)
- [zinc chromate results in increased abundance of chromium hexavalent ion] which results in increased expression of SYT11 mRNA (PMID 38479592)
- [zinc chromate results in increased abundance of chromium hexavalent ion] which results in decreased expression of TACC3 mRNA (PMID 38479592)
- [zinc chromate results in increased abundance of chromium hexavalent ion] which results in increased expression of TAF13 mRNA (PMID 38479592)
- [zinc chromate results in increased abundance of chromium hexavalent ion] which results in increased expression of TAF1D mRNA (PMID 38479592)
- [zinc chromate results in increased abundance of chromium hexavalent ion] which results in increased expression of TAF7 mRNA (PMID 38479592)
- [zinc chromate results in increased abundance of chromium hexavalent ion] which results in decreased expression of TAGLN mRNA (PMID 38479592)
- [zinc chromate results in increased abundance of chromium hexavalent ion] which results in decreased expression of TBC1D22A mRNA (PMID 38479592)
- [zinc chromate results in increased abundance of chromium hexavalent ion] which results in decreased expression of TBC1D5 mRNA (PMID 38479592)
- [zinc chromate results in increased abundance of chromium hexavalent ion] which results in decreased expression of TCF19 mRNA (PMID 38479592)
- [zinc chromate results in increased abundance of chromium hexavalent ion] which results in decreased expression of TCF7L1 mRNA (PMID 38479592)
- [zinc chromate results in increased abundance of chromium hexavalent ion] which results in increased expression of TCIM mRNA (PMID 38479592)
- [zinc chromate results in increased abundance of chromium hexavalent ion] which results in decreased expression of TEAD4 mRNA (PMID 38479592)
- [zinc chromate results in increased abundance of chromium hexavalent ion] which results in decreased expression of TEDC1 mRNA (PMID 38479592)
- [zinc chromate results in increased abundance of chromium hexavalent ion] which results in decreased expression of TEDC2 mRNA (PMID 38479592)
- [zinc chromate results in increased abundance of chromium hexavalent ion] which results in decreased expression of TENM2 mRNA (PMID 38479592)
- [zinc chromate results in increased abundance of chromium hexavalent ion] which results in decreased expression of TENM3 mRNA (PMID 38479592)
- [zinc chromate results in increased abundance of chromium hexavalent ion] which results in increased expression of TENT5A mRNA (PMID 38479592)
- [zinc chromate results in increased abundance of chromium hexavalent ion] which results in decreased expression of TENT5B mRNA (PMID 38479592)
- [zinc chromate results in increased abundance of chromium hexavalent ion] which results in increased expression of TENT5C mRNA (PMID 38479592)
- [zinc chromate results in increased abundance of chromium hexavalent ion] which results in decreased expression of TESMIN mRNA (PMID 38479592)
- [zinc chromate results in increased abundance of chromium hexavalent ion] which results in increased expression of TFB2M mRNA (PMID 38479592)
- [zinc chromate results in increased abundance of chromium hexavalent ion] which results in increased expression of TFPI mRNA (PMID 38479592)
- [zinc chromate results in increased abundance of chromium hexavalent ion] which results in increased expression of TFRC mRNA (PMID 38479592)
- [zinc chromate results in increased abundance of chromium hexavalent ion] which results in increased expression of TG mRNA (PMID 38479592)
- [zinc chromate results in increased abundance of chromium hexavalent ion] which results in increased expression of TGFA mRNA (PMID 38479592)
- [zinc chromate results in increased abundance of chromium hexavalent ion] which results in decreased expression of TGFB1I1 mRNA (PMID 38479592)
- [zinc chromate results in increased abundance of chromium hexavalent ion] which results in decreased expression of TGFB2 mRNA (PMID 38479592)
- [zinc chromate results in increased abundance of chromium hexavalent ion] which results in increased expression of TGFBI mRNA (PMID 38479592)
- [zinc chromate results in increased abundance of chromium hexavalent ion] which results in decreased expression of THAP7 mRNA (PMID 38479592)
- [zinc chromate results in increased abundance of chromium hexavalent ion] which results in decreased expression of THOP1 mRNA (PMID 38479592)
- [zinc chromate results in increased abundance of chromium hexavalent ion] which results in increased expression of THSD1 mRNA (PMID 38479592)
- [zinc chromate results in increased abundance of chromium hexavalent ion] which results in decreased expression of TIMELESS mRNA (PMID 38479592)
- [zinc chromate results in increased abundance of chromium hexavalent ion] which results in increased expression of TIPARP mRNA (PMID 38479592)
- [zinc chromate results in increased abundance of chromium hexavalent ion] which results in decreased expression of TK1 mRNA (PMID 38479592)
- [zinc chromate results in increased abundance of chromium hexavalent ion] which results in decreased expression of TLCD1 mRNA (PMID 38479592)
- [zinc chromate results in increased abundance of chromium hexavalent ion] which results in decreased expression of TLNRD1 mRNA (PMID 38479592)
- [zinc chromate results in increased abundance of chromium hexavalent ion] which results in increased expression of TM9SF2 mRNA (PMID 38479592)
- [zinc chromate results in increased abundance of chromium hexavalent ion] which results in decreased expression of TMCC2 mRNA (PMID 38479592)
- [zinc chromate results in increased abundance of chromium hexavalent ion] which results in increased expression of TMCO1 mRNA (PMID 38479592)
- [zinc chromate results in increased abundance of chromium hexavalent ion] which results in decreased expression of TMCO4 mRNA (PMID 38479592)
- [zinc chromate results in increased abundance of chromium hexavalent ion] which results in decreased expression of TMEM121 mRNA (PMID 38479592)
- [zinc chromate results in increased abundance of chromium hexavalent ion] which results in increased expression of TMEM132C mRNA (PMID 35101437)
- [zinc chromate results in increased abundance of chromium hexavalent ion] which results in increased expression of TMEM171 mRNA (PMID 38479592)
- [zinc chromate results in increased abundance of chromium hexavalent ion] which results in decreased expression of TMEM201 mRNA (PMID 38479592)
- [zinc chromate results in increased abundance of chromium hexavalent ion] which results in increased expression of TMEM208 mRNA (PMID 38479592)
- [zinc chromate results in increased abundance of chromium hexavalent ion] which results in increased expression of TMEM33 mRNA (PMID 38479592)
- [zinc chromate results in increased abundance of chromium hexavalent ion] which results in increased expression of TMEM59 mRNA (PMID 38479592)
- [zinc chromate results in increased abundance of chromium hexavalent ion] which results in decreased expression of TMEM67 mRNA (PMID 38479592)
- [zinc chromate results in increased abundance of chromium hexavalent ion] which results in increased expression of TMEM9B mRNA (PMID 38479592)
- [zinc chromate results in increased abundance of chromium hexavalent ion] which results in decreased expression of TMPO mRNA (PMID 38479592)
- [zinc chromate results in increased abundance of chromium hexavalent ion] which results in increased expression of TNFRSF10A mRNA (PMID 38479592)
- [zinc chromate results in increased abundance of chromium hexavalent ion] which results in increased expression of TNFRSF10B mRNA (PMID 38479592)
- [zinc chromate results in increased abundance of chromium hexavalent ion] which results in increased expression of TNFRSF10D mRNA (PMID 38479592)
- [zinc chromate results in increased abundance of chromium hexavalent ion] which results in increased expression of TNFSF15 mRNA (PMID 38479592)
- [zinc chromate results in increased abundance of chromium hexavalent ion] which results in increased expression of TNFSF9 mRNA (PMID 38479592)
- [zinc chromate results in increased abundance of chromium hexavalent ion] which results in increased expression of TNKS2 mRNA (PMID 38479592)
- [zinc chromate results in increased abundance of chromium hexavalent ion] which results in increased expression of TOB1 mRNA (PMID 38479592)
- [zinc chromate results in increased abundance of chromium hexavalent ion] which results in increased expression of TOMM70 mRNA (PMID 38479592)
- [zinc chromate results in increased abundance of chromium hexavalent ion] which results in decreased expression of TONSL mRNA (PMID 38479592)
- [zinc chromate results in increased abundance of chromium hexavalent ion] which results in decreased expression of TOX mRNA (PMID 38479592)
- [zinc chromate results in increased abundance of chromium hexavalent ion] which results in increased expression of TP53INP1 mRNA (PMID 38479592)
- [zinc chromate results in increased abundance of chromium hexavalent ion] which results in decreased expression of TPM1 mRNA (PMID 38479592)
- [zinc chromate results in increased abundance of chromium hexavalent ion] which results in increased expression of TPT1 mRNA (PMID 38479592)
- [zinc chromate results in increased abundance of chromium hexavalent ion] which results in decreased expression of TPX2 mRNA (PMID 38479592)
- [zinc chromate results in increased abundance of chromium hexavalent ion] which results in decreased expression of TRABD mRNA (PMID 38479592)
- [zinc chromate results in increased abundance of chromium hexavalent ion] which results in decreased expression of TRAC mRNA (PMID 38479592)
- [zinc chromate results in increased abundance of chromium hexavalent ion] which results in decreased expression of TRAIP mRNA (PMID 38479592)
- [zinc chromate results in increased abundance of chromium hexavalent ion] which results in increased expression of TRAPPC6B mRNA (PMID 38479592)
- [zinc chromate results in increased abundance of chromium hexavalent ion] which results in decreased expression of TRAPPC9 mRNA (PMID 38479592)
- [zinc chromate results in increased abundance of chromium hexavalent ion] which results in decreased expression of TRBV12-4 mRNA (PMID 38479592)
- [zinc chromate results in increased abundance of chromium hexavalent ion] which results in increased expression of TREM1 mRNA (PMID 38479592)
- [zinc chromate results in increased abundance of chromium hexavalent ion] which results in increased expression of TRIB1 mRNA (PMID 38479592)
- [zinc chromate results in increased abundance of chromium hexavalent ion] which results in increased expression of TRIM2 mRNA (PMID 38479592)
- [zinc chromate results in increased abundance of chromium hexavalent ion] which results in increased expression of TRIM21 mRNA (PMID 38479592)
- [zinc chromate results in increased abundance of chromium hexavalent ion] which results in increased expression of TRIM22 mRNA (PMID 38479592)
- [zinc chromate results in increased abundance of chromium hexavalent ion] which results in increased expression of TRIM38 mRNA (PMID 38479592)
- [zinc chromate results in increased abundance of chromium hexavalent ion] which results in decreased expression of TRIOBP mRNA (PMID 38479592)
- [zinc chromate results in increased abundance of chromium hexavalent ion] which results in decreased expression of TRIP13 mRNA (PMID 38479592)
- [zinc chromate results in increased abundance of chromium hexavalent ion] which results in increased expression of TRMT10C mRNA (PMID 38479592)
- [zinc chromate results in increased abundance of chromium hexavalent ion] which results in decreased expression of TROAP mRNA (PMID 38479592)
- [zinc chromate results in increased abundance of chromium hexavalent ion] which results in decreased expression of TRPC4 mRNA (PMID 38479592)
- [zinc chromate results in increased abundance of chromium hexavalent ion] which results in decreased expression of TRPM2 mRNA (PMID 38479592)
- [zinc chromate results in increased abundance of chromium hexavalent ion] which results in decreased expression of TTC7B mRNA (PMID 38479592)
- [zinc chromate results in increased abundance of chromium hexavalent ion] which results in decreased expression of TTLL12 mRNA (PMID 38479592)
- [zinc chromate results in increased abundance of chromium hexavalent ion] which results in decreased expression of TUBA1B mRNA (PMID 38479592)
- [zinc chromate results in increased abundance of chromium hexavalent ion] which results in decreased expression of TUBB mRNA (PMID 38479592)
- [zinc chromate results in increased abundance of chromium hexavalent ion] which results in decreased expression of TUBB4B mRNA (PMID 38479592)
- [zinc chromate results in increased abundance of chromium hexavalent ion] which results in decreased expression of TWIST2 mRNA (PMID 38479592)
- [zinc chromate results in increased abundance of chromium hexavalent ion] which results in increased expression of TXN mRNA (PMID 38479592)
- [zinc chromate results in increased abundance of chromium hexavalent ion] which results in increased expression of TXNIP mRNA (PMID 38479592)
- [zinc chromate results in increased abundance of chromium hexavalent ion] which results in increased expression of TXNRD1 mRNA (PMID 38479592)
- [zinc chromate results in increased abundance of chromium hexavalent ion] which results in decreased expression of TYMS mRNA (PMID 38479592)
- [zinc chromate results in increased abundance of chromium hexavalent ion] which results in decreased expression of TYSND1 mRNA (PMID 38479592)
- [zinc chromate results in increased abundance of chromium hexavalent ion] which results in decreased expression of U2AF2 mRNA (PMID 38479592)
- [zinc chromate results in increased abundance of chromium hexavalent ion] which results in increased expression of UACA mRNA (PMID 38479592)
- [zinc chromate results in increased abundance of chromium hexavalent ion] which results in decreased expression of UAP1 mRNA (PMID 38479592)
- [zinc chromate results in increased abundance of chromium hexavalent ion] which results in decreased expression of UBE2C mRNA (PMID 38479592)
- [zinc chromate results in increased abundance of chromium hexavalent ion] which results in decreased expression of UBE2S mRNA (PMID 38479592)
- [zinc chromate results in increased abundance of chromium hexavalent ion] which results in decreased expression of UBE2T mRNA (PMID 38479592)
- [zinc chromate results in increased abundance of chromium hexavalent ion] which affects the expression of UBE3D mRNA (PMID 38479592)
- [zinc chromate results in increased abundance of chromium hexavalent ion] which results in decreased expression of UCP2 mRNA (PMID 38479592)
- [zinc chromate results in increased abundance of chromium hexavalent ion] which results in increased expression of UGDH mRNA (PMID 38479592)
- [zinc chromate results in increased abundance of chromium hexavalent ion] which results in decreased expression of UHRF1 mRNA (PMID 38479592)
- [zinc chromate results in increased abundance of chromium hexavalent ion] which results in decreased expression of UNG mRNA (PMID 38479592)
- [zinc chromate results in increased abundance of chromium hexavalent ion] which results in increased expression of UQCRB mRNA (PMID 38479592)
- [zinc chromate results in increased abundance of chromium hexavalent ion] which results in increased expression of UQCRH mRNA (PMID 38479592)
- [zinc chromate results in increased abundance of chromium hexavalent ion] which results in decreased expression of URB2 mRNA (PMID 38479592)
- [zinc chromate results in increased abundance of chromium hexavalent ion] which results in increased expression of USO1 mRNA (PMID 38479592)
- [zinc chromate results in increased abundance of chromium hexavalent ion] which results in increased expression of USP16 mRNA (PMID 38479592)
- [zinc chromate results in increased abundance of chromium hexavalent ion] which results in increased expression of USP38 mRNA (PMID 38479592)
- [zinc chromate results in increased abundance of chromium hexavalent ion] which results in increased expression of UTP25 mRNA (PMID 38479592)
- [zinc chromate results in increased abundance of chromium hexavalent ion] which results in increased expression of VAT1L mRNA (PMID 38479592)
- [zinc chromate results in increased abundance of chromium hexavalent ion] which results in decreased expression of VAV2 mRNA (PMID 38479592)
- [zinc chromate results in increased abundance of chromium hexavalent ion] which results in increased expression of VCPIP1 mRNA (PMID 38479592)
- [zinc chromate results in increased abundance of chromium hexavalent ion] which results in increased expression of VEGFA mRNA (PMID 38479592)
- [zinc chromate results in increased abundance of chromium hexavalent ion] which results in increased expression of WASL mRNA (PMID 38479592)
- [zinc chromate results in increased abundance of chromium hexavalent ion] which results in increased expression of WDR26 mRNA (PMID 38479592)
- [zinc chromate results in increased abundance of chromium hexavalent ion] which results in decreased expression of WDR4 mRNA (PMID 38479592)
- [zinc chromate results in increased abundance of chromium hexavalent ion] which results in decreased expression of WDR5 mRNA (PMID 38479592)
- [zinc chromate results in increased abundance of chromium hexavalent ion] which results in decreased expression of WDR62 mRNA (PMID 38479592)
- [zinc chromate results in increased abundance of chromium hexavalent ion] which results in decreased expression of WDR76 mRNA (PMID 38479592)
- [zinc chromate results in increased abundance of chromium hexavalent ion] which results in increased expression of WHAMM mRNA (PMID 38479592)
- [zinc chromate results in increased abundance of chromium hexavalent ion] which results in increased expression of WWTR1 mRNA (PMID 38479592)
- [zinc chromate results in increased abundance of chromium hexavalent ion] which results in decreased expression of XRCC2 mRNA (PMID 38479592)
- [zinc chromate results in increased abundance of chromium hexavalent ion] which results in decreased expression of XRCC3 mRNA (PMID 38479592)
- [zinc chromate results in increased abundance of chromium hexavalent ion] which results in increased expression of YIPF5 mRNA (PMID 38479592)
- [zinc chromate results in increased abundance of chromium hexavalent ion] which results in decreased expression of ZBTB42 mRNA (PMID 38479592)
- [zinc chromate results in increased abundance of chromium hexavalent ion] which results in decreased expression of ZBTB47 mRNA (PMID 38479592)
- [zinc chromate results in increased abundance of chromium hexavalent ion] which results in decreased expression of ZDHHC14 mRNA (PMID 38479592)
- [zinc chromate results in increased abundance of chromium hexavalent ion] which results in decreased expression of ZDHHC18 mRNA (PMID 38479592)
- [zinc chromate results in increased abundance of chromium hexavalent ion] which results in increased expression of ZFAND5 mRNA (PMID 38479592)
- [zinc chromate results in increased abundance of chromium hexavalent ion] which results in increased expression of ZFAND6 mRNA (PMID 38479592)
- [zinc chromate results in increased abundance of chromium hexavalent ion] which results in increased expression of ZKSCAN8 mRNA (PMID 38479592)
- [zinc chromate results in increased abundance of chromium hexavalent ion] which results in increased expression of ZMAT3 mRNA (PMID 38479592)
- [zinc chromate results in increased abundance of chromium hexavalent ion] which results in increased expression of ZNF121 mRNA (PMID 38479592)
- [zinc chromate results in increased abundance of chromium hexavalent ion] which results in increased expression of ZNF143 mRNA (PMID 38479592)
- [zinc chromate results in increased abundance of chromium hexavalent ion] which results in increased expression of ZNF195 mRNA (PMID 38479592)
- [zinc chromate results in increased abundance of chromium hexavalent ion] which results in increased expression of ZNF224 mRNA (PMID 38479592)
- [zinc chromate results in increased abundance of chromium hexavalent ion] which results in increased expression of ZNF25 mRNA (PMID 38479592)
- [zinc chromate results in increased abundance of chromium hexavalent ion] which results in increased expression of ZNF267 mRNA (PMID 38479592)
- [zinc chromate results in increased abundance of chromium hexavalent ion] which results in increased expression of ZNF304 mRNA (PMID 38479592)
- [zinc chromate results in increased abundance of chromium hexavalent ion] which results in increased expression of ZNF317 mRNA (PMID 38479592)
- [zinc chromate results in increased abundance of chromium hexavalent ion] which results in decreased expression of ZNF367 mRNA (PMID 38479592)
- [zinc chromate results in increased abundance of chromium hexavalent ion] which results in increased expression of ZNF404 mRNA (PMID 38479592)
- [zinc chromate results in increased abundance of chromium hexavalent ion] which results in increased expression of ZNF419 mRNA (PMID 38479592)
- [zinc chromate results in increased abundance of chromium hexavalent ion] which results in increased expression of ZNF425 mRNA (PMID 38479592)
- [zinc chromate results in increased abundance of chromium hexavalent ion] which results in decreased expression of ZNF469 mRNA (PMID 38479592)
- [zinc chromate results in increased abundance of chromium hexavalent ion] which results in decreased expression of ZNF512B mRNA (PMID 38479592)
- [zinc chromate results in increased abundance of chromium hexavalent ion] which results in increased expression of ZNF596 mRNA (PMID 38479592)
- [zinc chromate results in increased abundance of chromium hexavalent ion] which results in decreased expression of ZNF787 mRNA (PMID 38479592)
- [zinc chromate results in increased abundance of chromium hexavalent ion] which results in increased expression of ZNF792 mRNA (PMID 38479592)
- [zinc chromate results in increased abundance of chromium hexavalent ion] which results in decreased expression of ZNF804A mRNA (PMID 38479592)
- [zinc chromate results in increased abundance of chromium hexavalent ion] which results in decreased expression of ZNF865 mRNA (PMID 38479592)
- [zinc chromate results in increased abundance of chromium hexavalent ion] which results in increased expression of ZSWIM6 mRNA (PMID 38479592)
- [zinc chromate results in increased abundance of chromium hexavalent ion] which results in increased expression of ZUP1 mRNA (PMID 38479592)
- [zinc chromate results in increased abundance of chromium hexavalent ion] which results in decreased expression of ZWINT mRNA (PMID 38479592)

Effects on cell and tissue processes:
- zinc chromate affects double-strand break repair, in Lung, Cells (PMID 25173789)
- zinc chromate results in decreased double-strand break repair via homologous recombination, in Bronchi, Fibroblasts, Cell Line (PMID 27449664)
- zinc chromate results in increased positive regulation of centriole replication, in Lung, Cell Line (PMID 26293554)
- zinc chromate results in increased positive regulation of centrosome duplication, in Lung, Cell Line (PMID 26293554)
- zinc chromate affects positive regulation of response to DNA damage stimulus, in Lung, Cells (PMID 25173789)
